alpha-Neu5Ac-(2->3)-beta-D-Gal-(1->3)-alpha-D-GalNAc-PP-Und (cpd47467) in ModelSEED biochemistry

formula C80H129N2O25P2, charge -3, mass 1580.845; SMILES CC(=O)N[C@H]1[C@@H](OP(=O)([O-])OP(=O)([O-])OC/C=C(/C)CC/C=C(/C)CC/C=C(/C)CC/C=C(/C)CC/C=C(/C)CC/C=C(/C)CC/C=C(/C)CC/C=C(/C)CC/C=C(\C)CC/C=C(\C)CCC=C(C)C)O[C@H](CO)[C@H](O)[C@@H]1O[C@@H]1O[C@H](CO)[C@H](O)[C@H](O[C@@]2(C(=O)[O-])C[C@H](O)[C@@H](NC(C)=O)[C@H]([C@H](O)[C@H](O)CO)O2)[C@H]1O; InChIKey HFKRYYSKLDIQPY-JAUUHODXSA-K

Synonyms: N-acetyl-alpha-neuraminyl-(2->3)-beta-D-galactosyl-(1->3)-N-acetyl-alpha-D-galactosaminyl-diphospho-ditrans,octacis-undecaprenol

MetaCyc CPD-23825

Formed in:
- CMP-N-acetylneuraminate + beta-D-Gal-(1->3)-alpha-D-GalNAc-diphospho-ditrans,octacis-undecaprenol <=> CMP + H+ + alpha-Neu5Ac-(2->3)-beta-D-Gal-(1->3)-alpha-D-GalNAc-PP-Und (rxn59792)
Consumed in:
- UDP-D-galactopyranose + alpha-Neu5Ac-(2->3)-beta-D-Gal-(1->3)-alpha-D-GalNAc-PP-Und <=> UDP + H+ + alpha-D-Gal-(1->4)-alpha-Neu5Ac-(2->3)-beta-D-galactosyl-(1->3)-N-acetyl-alpha-D-galactosaminyl-PP-Und (rxn58479)